# small nucleolar RNA SNORD102
KEGG ortholog K27123
Symbol: SNORD102

Functional classification:
KEGG Orthology (KO) > Brite Hierarchies > Protein families: genetic information processing > Ribosome biogenesis
KEGG Orthology (KO) > Brite Hierarchies > RNA family > Non-coding RNAs
Ribosome biogenesis > Related small nucleolar RNAs > Box C/D snoRNAs > SnoRNAs act as guides for 2'-O-ribose methylation
Non-coding RNAs > Small nucleolar RNA

Genes in model organisms:
Homo sapiens (human): SNORD102
Mus musculus (house mouse): Gm25091
Rattus norvegicus (rat): Snord102

References:
Dieci G et al. Eukaryotic snoRNAs: a paradigm for gene expression flexibility. Genomics 94:83-8 (2009) PMID:19446021
